Strategies used to promote redox balance in cells via cysteine metabolism: Huntington's disease as an example
Regulators of the transsulfuration pathway. Juan I Sbodio, et al. Br J Pharmacol. 2019 Feb;176(4):583-593. PMC6346075, F4

Strategies used to promote redox balance in cells via cysteine metabolism: Huntington's disease as an example. In conditions involving elevated oxidative stress caused by cysteine imbalance (as exemplified by Huntington's disease), several approaches can be followed to improve cell survival. Supplementation of cysteine or N‐acetyl cysteine (NAC) via the diet can reverse abnormalities in cells. Mitigating oxidative stress, which improves stress‐response pathways, can promote optimal functioning of the transsulfuration pathway. Up‐regulating the expression of CSE via the stress‐responsive transcription factor ATF4 can correct abnormalities associated with cysteine deprivation. Mild forms of ER and Golgi stress can elicit cytoprotective responses, which may provoke cellular adaptations that can help protect against future damaging insults. In addition to these strategies, altering the epigenetic state of the CSE and CBS promoters may also induce their expression.
